Caption: Hardware design of the closed‐loop imaging and mapping components. (a–d) OVM hardware. (a) Configuration of the narrow field‐of‐view OVM system, including a long‐pass (LP) filter (Filter), collimating mirror (Cop), heating plate, cell monolayer, and camera. (b) Optical pathway for the setup in (a), showing the condenser lens (left 1.6×) and objective lens (right 1×). (c) Configuration of the wide field‐of‐view mapping system, including a lens adapter with a long‐pass filter, side illumination for excitation of the potentiometric dye, heating plate, cell monolayer, and camera. (d) Optical pathway for the setup in (c), featuring a 24 mm objective lens. (e–h) mLED matrix hardware. (e) Flexibility of the small‐sized mLED matrix. (f) Close‐up of individual pixels/LEDs in the small‐size mLED matrix. (g) Fully assembled small‐size mLED matrix (48 × 32 pixels) displaying the TU Delft and LUMC logos. (h) Fully assembled large‐size mLED matrix (160 × 160 pixels) displaying the same logos with the red‐outlined region indicating the size of the small mLED matrix
Paper: Smart Optogenetics for Real‐Time Automated Control of Cardiac Electrical Activity. Shanliang Deng, et al. Adv Sci (Weinh). 2026 Apr;13(20). PMC13067851, F2
Pathway figure: Hardware design of the closed‐loop imaging and mapping components
